# HORIGUCHI_GRA-D-MUTANT_UP

Organism: Arabidopsis thaliana
Source: PlantGSEA

Upregulated commonly in the gra-D mutants and located outside of the duplications. (Table S2 PubmedID:19508432)

Genes (26):
AT3G53980, GA3OX1, AT1G68600, AT4G14020, AT2G40435, PUP1, AT3G51450, GSTU26, AT1G12845, AT1G27030, AT2G34810, AT5G03545, PP2CA, PAP1, MES10, PFA-DSP4, ICS2, AT5G22460, AT1G80130, CORI3, CDPK2, AT3G05640, GolS3, AT1G52000, CIPK25,
AT1G77960

Collection: Literature
